3,9-bis((ethylthio)methyl)-K-252a
Homo sapiens, Comparative Toxicogenomics Database, MeSH C106592

Interactions in context:
- 3,9-bis((ethylthio)methyl)-K-252a inhibits the reaction [[GDNF protein co-treated with Cyclic AMP] results in increased susceptibility to 1-Methyl-4-phenylpyridinium] (PMID 19647008)
